Automatic matches of the figure's words to Homo sapiens gene names (unchecked): TRPC3, C6, NACA2

Caption: Schema of Ang II-induced NFAT activation in cardiac myocytes. In cardiac myocytes, stimulation of AT1R induces NFAT activation through Gαq-PLC signaling pathway. DAG, generated by PLC activation, directly activates TRPC3 and TRPC6 (TRPC3/C6). Activation of TRPC3/C6 causes slow increases in the membrane potential to a positive direction (ΔΨ) and concomitantly increases the frequency of spontaneous firing due to activation of L-type Ca2+ channel. The Ca2+ influx though L-type Ca2+ channel activates calcineurin-NFAT pathway, which leads to hypertrophic responses in cardiomyocytes.
Paper: TRPC3 and TRPC6 are essential for angiotensin II-induced cardiac hypertrophy. Naoya Onohara, et al. EMBO J. 2006 Nov 15;25(22):5305-5316. PMC1636614, F8
Pathway figure: Schema of Ang II-induced NFAT activation in cardiac myocytes
